gentamicin 2'-N-acetyltransferase
Rhea reaction RHEA:24516

Enzyme classification: EC 2.3.1.59, gentamicin 2'-N-acetyltransferase
Equation: gentamicin C1a + acetyl-CoA = N(2')-acetylgentamicin C1a + CoA + H(+)
Left side:
- gentamicin C1a [gentamycin C1a(5+)]: CHEBI:58530; formula C19H44N5O7, charge 5; SMILES C[NH2+][C@@H]1[C@@H](O)[C@@H](O[C@@H]2[C@@H](O)[C@H](O[C@H]3O[C@H](C[NH3+])CC[C@H]3[NH3+])[C@@H]([NH3+])C[C@H]2[NH3+])OC[C@]1(C)O
- acetyl-CoA [acetyl-CoA(4−)]: CHEBI:57288; formula C23H34N7O17P3S, charge -4; SMILES CC(=O)SCCNC(=O)CCNC(=O)[C@H](O)C(C)(C)COP(=O)([O-])OP(=O)([O-])OC[C@H]1O[C@@H](n2cnc3c(N)ncnc32)[C@H](O)[C@@H]1OP(=O)([O-])[O-]
Right side:
- N(2')-acetylgentamicin C1a [N2'-acetylgentamycin C1a(4+)]: CHEBI:58552; formula C21H45N5O8, charge 4; SMILES C[NH2+][C@@H]1[C@@H](O)[C@@H](O[C@@H]2[C@@H](O)[C@H](O[C@H]3O[C@H](C[NH3+])CC[C@H]3NC(C)=O)[C@@H]([NH3+])C[C@H]2[NH3+])OC[C@]1(C)O
- CoA [coenzyme A(4−)]: CHEBI:57287; formula C21H32N7O16P3S, charge -4; SMILES CC(C)(COP(=O)([O-])OP(=O)([O-])OC[C@H]1O[C@@H](n2cnc3c(N)ncnc32)[C@H](O)[C@@H]1OP(=O)([O-])[O-])[C@@H](O)C(=O)NCCC(=O)NCCS
- H(+) [hydron]: CHEBI:15378; formula H, charge 1; SMILES [H+]
Reaction SMILES (left to right): C[NH2+][C@@H]1[C@@H](O)[C@@H](O[C@@H]2[C@@H](O)[C@H](O[C@H]3O[C@H](C[NH3+])CC[C@H]3[NH3+])[C@@H]([NH3+])C[C@H]2[NH3+])OC[C@]1(C)O.CC(=O)SCCNC(=O)CCNC(=O)[C@H](O)C(C)(C)COP(=O)([O-])OP(=O)([O-])OC[C@H]1O[C@@H](N2C=NC3=C2N=CN=C3N)[C@H](O)[C@@H]1OP(=O)([O-])[O-]>>C[NH2+][C@@H]1[C@@H](O)[C@@H](O[C@@H]2[C@@H](O)[C@H](O[C@H]3O[C@H](C[NH3+])CC[C@H]3NC(C)=O)[C@@H]([NH3+])C[C@H]2[NH3+])OC[C@]1(C)O.CC(C)(COP(=O)([O-])OP(=O)([O-])OC[C@H]1O[C@@H](N2C=NC3=C2N=CN=C3N)[C@H](O)[C@@H]1OP(=O)([O-])[O-])[C@@H](O)C(=O)NCCC(=O)NCCS.[H+]
Status: approved, chemically balanced.
Gene Ontology function: GO:0047921 aminoglycoside 2'-N-acetyltransferase activity
Cross-references: MetaCyc GENTAMICIN-2-N-ACETYLTRANSFERASE-RXN; KEGG R03056

Enzymes curated in Swiss-Prot (1 proteins, 1 organisms):
- Providencia stuartii: aac, Aminoglycoside 2'-N-acetyltransferase (Q52424; experimental; PMID:8407825)

Literature: PMID:4209515
